Ortholog: carotenoid phi-ring synthase / carotenoid chi-ring synthase
KEGG ortholog K09879
Symbol: crtU, cruE
EC: 1.3.99.39, 1.3.99.40

## Reactions catalysed
- gamma-Carotene + 2 Acceptor <=> Chlorobactene + 2 Reduced acceptor (R07541)
- beta-Carotene + 4 Acceptor <=> Isorenieratene + 4 Reduced acceptor (R07560)
- beta-Carotene + 2 Acceptor <=> beta-Isorenieratene + 2 Reduced acceptor (R07857)
- beta-Isorenieratene + 2 Acceptor <=> Isorenieratene + 2 Reduced acceptor (R07858)

## Pathways
- Carotenoid biosynthesis (map00906)
- Biosynthesis of secondary metabolites (map01110)

## Functional classification
- Enzymes > 1. Oxidoreductases > 1.3  Acting on the CH-CH group of donors > 1.3.99  With unknown physiological acceptors > 1.3.99.39  carotenoid phi-ring synthase
- Enzymes > 1. Oxidoreductases > 1.3  Acting on the CH-CH group of donors > 1.3.99  With unknown physiological acceptors > 1.3.99.40  carotenoid chi-ring synthase

## Genes in model organisms
- Synechocystis sp. PCC 6803: sll0254

## Cross-references
- COG: COG3349

## References
- Frigaard NU et al. Genetic manipulation of carotenoid biosynthesis in the green sulfur bacterium Chlorobium tepidum. J Bacteriol 186:5210-20 (2004) doi:10.1128/JB.186.16.5210-5220.2004
- Graham JE and Bryant DA. The Biosynthetic pathway for synechoxanthin, an aromatic carotenoid synthesized by the euryhaline, unicellular cyanobacterium Synechococcus sp. strain PCC 7002. J Bacteriol 190:7966-74 (2008) doi:10.1128/JB.00985-08
